MNXR178102: ALCOHOL-DEHYDROG-GENERIC-RXN.d

Reaction: NADH (MNXM10) + an aldehyde or ketone (MNXM15794) = Alcohols (MNXM491162) + NAD(+) (MNXM8)
Not balanced or not checked.
Compounds:
- NADH (MNXM10; chebi:57945), C21H27N7O14P2, charge -2, SMILES NC(=O)C1=CN([C@@H]2O[C@H](COP(=O)([O-])OP(=O)([O-])OC[C@H]3O[C@@H](N4C=NC5=C4N=CN=C5N)[C@H](O)[C@@H]3O)[C@@H](O)[C@H]2O)C=CC1
- an aldehyde or ketone (MNXM15794; metacycM:Aldehydes-Or-Ketones)
- Alcohols (MNXM491162; seedM:cpd22318), HO*, charge 0, SMILES [*]O[H]
- NAD(+) (MNXM8; chebi:57540), C21H26N7O14P2, charge -1, SMILES NC(=O)C1=CC=C[N+]([C@@H]2O[C@H](COP(=O)([O-])OP(=O)([O-])OC[C@H]3O[C@@H](N4C=NC5=C4N=CN=C5N)[C@H](O)[C@@H]3O)[C@@H](O)[C@H]2O)=C1
EC numbers: 1.1.1.1 (alcohol dehydrogenase)

The same reaction in each source database:
- ModelSEED rxn27699 (ALCOHOL-DEHYDROG-GENERIC-RXN.d): NAD + Alcohols = NADH + H+ + Aldehydes-Or-Ketones
- ModelSEED rxn38031 (ALCOHOL-DEHYDROG-GENERIC-RXN.e): NAD + Alcohols = NADH + H+ + Aldehydes-Or-Ketones
- ModelSEED rxn38032 (ALCOHOL-DEHYDROG-GENERIC-RXN.n): NAD + Alcohols = NADH + H+ + Aldehydes-Or-Ketones
